# rno-miR-200c-3p

Organism: Rattus norvegicus
Source: miRTarBase
Content: experimentally tested microRNA to target interactions; genes are those of the organism named

Repressed targets with strong evidence (2):
- Zeb1 (zinc finger E-box binding homeobox 1): Western blot; Western blot, qRT-PCR, Other (site AUCUGGCUUGGCUGGCAGUAUUA, AUGCUAAAUCCACUUCAGUAUUU); PMID 19167416, 20705680
- Zeb2 (zinc finger E-box binding homeobox 2): Western blot; In situ hybridization, qRT-PCR, Western blot; PMID 19167416, 22012804
